TLR6
Organism: Homo sapiens

Complexes listed under this subunit:
TLR6 x2 [PDB; PDB:4om7]
TLR4-TLR6 toll-like receptor complex: TLR4, TLR6 [ComplexPortal; PMID 34180006, 14755292, 20037584, 33576548]